# BCL6
Organism: Homo sapiens
Identifier: P41182
Protein name: B-cell lymphoma 6 protein

Regulation collected from pathway and interaction resources:
- NCOR2 (Nuclear receptor corepressor 2) activates BCL6 [BioGRID, DIP, HINT, HPRD, Lit-BM-17, SIGNOR, SPIKE; PMID 15531890, 9824158, 10611298, 10898795, 11865059, 14690607, 16147992, 23911289, 9380707, 9765306, 15454082, 17145710]
- FOXO3 (Forkhead box protein O3) activates BCL6 [ACSN, SPIKE, Wang; PMID 10783894, 11094066, 11154281, 11994454, 15509806, 16288288, 17646672, 18644865, 20673124]
- FOXO4 (Forkhead box protein O4) activates BCL6 [ACSN, Wang; PMID 10217147, 10783894, 11094066, 11313479, 11994454, 12391153, 15509806, 17646672, 20673124]
- BCOR (BCL-6 corepressor) activates BCL6 [BioGRID, HINT, HPRD, Lit-BM-17, SIGNOR, SPIKE; PMID 15004558, 10898795, 18280243, 23911289, 20807888, 26496610, 16713569]
- NCOR1 (Nuclear receptor corepressor 1) activates BCL6 [HINT, HPRD, Lit-BM-17, SIGNOR, SPIKE; PMID 10898795, 11865059, 33708392, 9824158, 15454082, 16147992, 16713569]
- EP300 (Histone acetyltransferase p300) inhibits BCL6 [HPRD, SPIKE; PMID 12402037, 17828269]
- FBXO11 (F-box only protein 11) inhibits BCL6 [BioGRID, DIP, IntAct, SIGNOR; PMID 31743519, 22113614]
- SPI1 (Transcription factor PU.1) acts on BCL6 [SPIKE; PMID 15892171, 19564417]
- MAPK1 (Mitogen-activated protein kinase 1) inhibits (majority of sources) or activates BCL6 [HPRD, PhosphoPoint, PhosphoSite, SIGNOR, SPIKE, Wang, dbPTM, iPTMnet; PMID 9649500]
- MAPK3 (Mitogen-activated protein kinase 3) inhibits BCL6 [PhosphoSite, SIGNOR, iPTMnet; PMID 9649500]
- PAK1 (Serine/threonine-protein kinase PAK 1) inhibits BCL6 [SIGNOR; PMID 22723377]
- PIN1 (Peptidyl-prolyl cis-trans isomerase NIMA-interacting 1) activates BCL6 [SPIKE; PMID 17828269]
- PRKD2 (Serine/threonine-protein kinase D2) inhibits BCL6 [SIGNOR; PMID 31980486]
- TP53 (Cellular tumor antigen p53) activates BCL6 [SPIKE, Wang; PMID 16249378]
- Signalling regulators without a cited paper, each inhibits BCL6: GH1, RAC1, STAT5A [Wang]
- Signalling regulators without a cited paper, each activates BCL6: IL6, STAT3 [Wang]
- BCL6 (B-cell lymphoma 6 protein) represses transcription of BCL6 [ExTRI, NTNU.Curated, ReMap, TRRUST, DoRothEA confidence A; PMID 10626250, 11579468, 12165517, 12407182, 12835729, 17125145, 19631565, 20368579, 20605493, 20733034, 22493480, 23160044, 23852341, 24605077, 24859451]
- STAT5A (Signal transducer and activator of transcription 5A) inhibits (majority of sources) or activates BCL6 [ARACNe-GTEx, ExTRI, GEREDB, NTNU.Curated, TFactS, TRRUST, DoRothEA confidence A; PMID 15711548, 16819511, 20124477, 20498019, 23716595]
- SPI1 (Transcription factor PU.1) represses transcription of BCL6 [DoRothEA-A, GOA, HTRI, HTRIdb, ORegAnno, PAZAR, TRRUST, DoRothEA confidence A; PMID 15892171, 19564417, 31000603]
- TP53 (Cellular tumor antigen p53) induces transcription of BCL6 [DoRothEA-reviews, ExTRI, GEREDB, DoRothEA confidence A; PMID 19427386, 23852341, 18431400]
- FOXO3 (Forkhead box protein O3) induces transcription of BCL6 [ARACNe-GTEx, DoRothEA-A, ExTRI, HTRI, HTRIdb, KEGG, TFe, TRRUST, DoRothEA confidence A; PMID 15509806, 18226221]
- FOXO4 (Forkhead box protein O4) induces transcription of BCL6 [DoRothEA-A, ExTRI, KEGG, PAZAR, TFactS, TFe, TRRUST, DoRothEA confidence A; PMID 11777915, 18648506]
- JUND (Transcription factor JunD) activates (majority of sources) or inhibits BCL6 [TRRUST, DoRothEA confidence D; PMID 18071306, 22493372]
- PRDM1 (PR domain zinc finger protein 1) represses transcription of BCL6 [ExTRI, NTNU.Curated; PMID 18684923, 20368579]
- STAT1 (Signal transducer and activator of transcription 1-alpha/beta) induces transcription of BCL6 [DoRothEA-A, ENCODE-proximal, PAZAR, ReMap, RegNetwork, TFactS, TRED, DoRothEA confidence A; PMID 15596057, 19122651]
- STAT3 (Signal transducer and activator of transcription 3) induces transcription of BCL6 [ARACNe-GTEx, ENCODE-proximal, ExTRI, GEREDB, NTNU.Curated, ReMap, TRRUST, DoRothEA confidence A; PMID 20228272, 23716595]
- STAT5B (Signal transducer and activator of transcription 5B) activates (majority of sources) or inhibits BCL6 [ARACNe-GTEx, GEREDB, RegNetwork, TFactS, TRED, TRRUST, DoRothEA confidence A; PMID 15711548, 16819511]
- ABL1 (Tyrosine-protein kinase ABL1) represses transcription of BCL6 [TRRUST; PMID 15509806]
- AR (Androgen receptor) regulates transcription of BCL6 [HTRIdb; PMID 20610535]
- CTCF (Transcriptional repressor CTCF) represses transcription of BCL6 [ENCODE-proximal, ExTRI, PAZAR, ReMap, SIGNOR, TRRUST, DoRothEA confidence A; PMID 20733034]
- FOSL2 (Fos-related antigen 2) induces transcription of BCL6 [ARACNe-GTEx, HOCOMOCO, TRRUST, DoRothEA confidence A; PMID 22493372]
- FOXP3 (Forkhead box protein P3) regulates transcription of BCL6 [HTRIdb; PMID 20554955]
- IRF4 (Interferon regulatory factor 4) represses transcription of BCL6 [TRRUST, DoRothEA confidence D; PMID 17785200]
- MEF2B (Myocyte-specific enhancer factor 2B) induces transcription of BCL6 [TRRUST, DoRothEA confidence D; PMID 23974956]
- NANOG (Homeobox protein NANOG) induces transcription of BCL6 [NTNU.Curated; PMID 22378194]
- PATZ1 (POZ-, AT hook-, and zinc finger-containing protein 1) represses transcription of BCL6 [ExTRI, NTNU.Curated; PMID 22493480]
- STAT6 (Signal transducer and activator of transcription 6) induces transcription of BCL6 [ExTRI, NTNU.Curated; PMID 23852366]
- ZEB1 (Zinc finger E-box-binding homeobox 1) represses transcription of BCL6 [ExTRI, NTNU.Curated, TRRUST, DoRothEA confidence D; PMID 20175752]
- Transcription factors without a cited paper, each regulates transcription of BCL6: FOXO1 [HOCOMOCO, KEGG, DoRothEA confidence C]
- hsa-miR-127 targets the mRNA of BCL6 [miR2Disease, miRTarBase, miRecords, ncRDeathDB; PMID 16766263, 17581274, 25477702]
- hsa-miR-155-5p targets the mRNA of BCL6 [miRTarBase; PMID 23041630, 26986233]
- hsa-miR-187 targets the mRNA of BCL6 [miRTarBase; PMID 26845350, 27073562]
- hsa-miR-30b-5p targets the mRNA of BCL6 [miRTarBase; PMID 22387553, 35100079]
- hsa-miR-101-3p targets the mRNA of BCL6 [miRTarBase; PMID 31903129]
- hsa-miR-1247 targets the mRNA of BCL6 [miRTarBase; PMID 33425899]
- hsa-miR-127-5p targets the mRNA of BCL6 [ncRDeathDB; PMID 25477702]
- hsa-miR-139-3p targets the mRNA of BCL6 [miRTarBase; PMID 32277518]
- hsa-miR-144-3p targets the mRNA of BCL6 [miRTarBase; PMID 32206063]
- hsa-miR-205-5p targets the mRNA of BCL6 [miRTarBase; PMID 22870299]
- hsa-miR-21 targets the mRNA of BCL6 [miRTarBase; PMID 23416424]
- hsa-miR-339 targets the mRNA of BCL6 [miRTarBase; PMID 24917186]
- hsa-miR-544 targets the mRNA of BCL6 [miRTarBase; PMID 27186677]
- Phosphorylation at Ser333 by MAPK1 [PhosphoSite, SIGNOR, dbPTM; PMID 9649500]; MAPK3 [PhosphoSite, SIGNOR; PMID 9649500]
- Phosphorylation at Ser343 by MAPK1 [PhosphoSite, SIGNOR, dbPTM; PMID 9649500]; MAPK3 [PhosphoSite, SIGNOR; PMID 9649500]
- Binding partners, no direction known: BCL11A [HINT, SPIKE; PMID 16147992, 16704730, 17145710]; BCL6 [BioGRID, HINT, HPRD, HuRI, IntAct, Lit-BM-17; PMID 18675787, 19052359, 20385364, 14690607, 18280243, 19965633, 24595451, 27856253, 28485934, 28930682, 29969259, 30335946, 33208943, 33708392, 34774129, 36793435, 37339751, 10898795, 11929873, 25416956, 32296183]; BCL6B [HINT, HPRD, InnateDB, Lit-BM-17; PMID 12659862, 9632807, 25416956]; BLZF1 [InnateDB, IntAct; PMID 25416956, 32814053]; FOXO6 [KEGG]; HDAC4 [HINT, HPRD, SPIKE; PMID 11929873, 16147992, 17145710]; HDAC5 [HINT, HPRD, SPIKE; PMID 11929873, 16147992, 17145710]; HDAC7 [HPRD, SPIKE; PMID 11929873, 12590135]; HDAC9 [HINT, HPRD, SPIKE; PMID 12590135, 16147992, 17145710]; IRF4 [HINT, HPRD, InnateDB, Wang; PMID 10601358, 11342629, 17785208, 38164749]; JUN [HPRD, Lit-BM-17; PMID 12165517]; LIMS3 [HuRI, InnateDB; PMID 25416956]; LIMS4 [HuRI, IntAct; PMID 25416956, 32296183]; PGR [KEGG]; SIN3A [HINT, HPRD, Lit-BM-17, SPIKE; PMID 16147992, 9753732, 9765306, 17145710]; TMEM37 [KEGG]; TRAF1 [InnateDB, IntAct; PMID 25416956, 27107012]; TRIB3 [HINT, HuRI, IntAct, SPIKE; PMID 16147992, 32296183, 17145710]; WNK4 [HPRD, SPIKE; PMID 16147992, 17145710]; ZBTB16 [HPRD, Lit-BM-17, SPIKE; PMID 11175338]; ZBTB7A [HPRD, Lit-BM-17; PMID 9927193]

Intercellular roles and location: intracellular, receptor
NetPath pathways: B cell receptor (BCR)